Measured equilibrium constants and enthalpies of enzyme-catalysed reactions
2,3-dimethylmalate(aq) = propanoate(aq) + pyruvate(aq)
  Pirzer P.; Lill U.; Eggerer H.; Hoppe-Seyler's Z. Physiol. Chem.; 360 1693 (1979). Method: gas chromatography and spectrophotometry. Buffer: Tris (0.10 mol dm-3).
  - K' 0.5, T 298.15 K, pH 8, rating B

Thermodynamics of the reactions of 2,3-dimethylmalate lyase (EC 4.1.3.32), NIST TECRDB.